L-proline biosynthesis in Neisseria meningitidis serogroup B (strain ATCC BAA-335 / MC58)

Class: Amino-acid biosynthesis

Sub-pathway: L-glutamate 5-semialdehyde from L-glutamate
Step 1 of 2: Glutamate 5-kinase, gene proB (NMB1069), UniProt Q9JZG2, EC 2.7.2.11
  L-glutamate + ATP = L-glutamyl 5-phosphate + ADP [RHEA:14877]
  Location: Cytoplasm
  Evidence for the pathway: by sequence model
Step 2 of 2: Gamma-glutamyl phosphate reductase, gene proA (NMB1068), UniProt Q9JZG3, EC 1.2.1.41
  L-glutamate 5-semialdehyde + phosphate + NADP(+) = L-glutamyl 5-phosphate + NADPH + H(+) [RHEA:19541]
  Location: Cytoplasm
  Function: Catalyzes the NADPH-dependent reduction of L-glutamate 5-phosphate into L-glutamate 5-semialdehyde and phosphate. The product spontaneously undergoes cyclization to form 1-pyrroline-5-carboxylate.
  Evidence for the pathway: by sequence model
